Drug group: Domperidone
KEGG drug group DG00057

Class:
  Neuropsychiatric agent
  DG01478  Dopamine antagonist
  DG01474  Dopamine D2-receptor antagonist
  Gastrointestinal agent
  DG01763  Propulsive
  DG01762  Antiemetic
  Metabolizing enzyme substrate
  DG01633  CYP3A/CYP3A4 substrate
  DG02913  CYP3A4 substrate

Members:
  D01745  Domperidone (JP19/USAN/INN)  <JP>
  D07868  Domperidone maleate

Comment:
  ATC code: A03FA03
